Scutellarein
KEGG compound C10184
Also called: Isocarthamidin; 6-Hydroxyapigenin

Properties
- Formula: C15H10O6
- Exact mass: 286.0477
- Mol weight: 286.24

Classification
- Lipids > PK  Polyketides > PK12 Flavonoids > PK1211 Flavones and Flavonols
- Phytochemical compounds > Flavonoids > Flavonoids > Flavones

Cross-references
- CAS: 529-53-3
- PubChem: 12370
- ChEBI: 9062
- LIPIDMAPS: LMPK12111160
- KNApSAcK: C00003834
- NIKKAJI: J6.686I
